Ercc6l: innate immunity interactions
Curated in InnateDB. Organism: Mus musculus.

- Ercc6l interacts with Irf8 (physical association; Ercc6l dna). chromatin immunoprecipitation array, macrophage, ascites, PMID 21731497